MNXR96232: 3-HYDROXYBUTYRATE-DEHYDROGENASE-RXN

Reaction: NADH (MNXM10) + H(+) (MNXM1) + acetoacetate (MNXM729595) = (R)-3-hydroxybutanoate (MNXM1104965) + NAD(+) (MNXM8)
Mass and charge balanced.
Compounds:
- NADH (MNXM10; chebi:57945), C21H27N7O14P2, charge -2, SMILES NC(=O)C1=CN([C@@H]2O[C@H](COP(=O)([O-])OP(=O)([O-])OC[C@H]3O[C@@H](N4C=NC5=C4N=CN=C5N)[C@H](O)[C@@H]3O)[C@@H](O)[C@H]2O)C=CC1
- H(+) (MNXM1; mnx:PROTON), H, charge 1, SMILES [H+]
- acetoacetate (MNXM729595; chebi:13705), C4H5O3, charge -1, SMILES CC(=O)CC(=O)[O-]
- (R)-3-hydroxybutanoate (MNXM1104965; chebi:10983), C4H7O3, charge -1, SMILES C[C@@H](O)CC(=O)[O-]
- NAD(+) (MNXM8; chebi:57540), C21H26N7O14P2, charge -1, SMILES NC(=O)C1=CC=C[N+]([C@@H]2O[C@H](COP(=O)([O-])OP(=O)([O-])OC[C@H]3O[C@@H](N4C=NC5=C4N=CN=C5N)[C@H](O)[C@@H]3O)[C@@H](O)[C@H]2O)=C1
EC numbers: 1.1.1.30 (3-hydroxybutyrate dehydrogenase)

The same reaction in each source database:
- BiGG BDH (3-HYDROXYBUTYRATE-DEHYDROGENASE-RXN): Acetoacetate + H+ + Nicotinamide adenine dinucleotide - reduced = Nicotinamide adenine dinucleotide + (R)-3-Hydroxybutanoate
- BiGG BDHm (3-Hydroxybutanoate:NAD+ oxidoreductase, mitochondria): H+ + Nicotinamide adenine dinucleotide - reduced + Acetoacetate = Nicotinamide adenine dinucleotide + (R)-3-Hydroxybutanoate
- BiGG HBNOx (3-Hydroxybutanoate:NAD+ oxidoreductase, glyoxysome): H+ + Nicotinamide adenine dinucleotide - reduced + Acetoacetate = Nicotinamide adenine dinucleotide + (R)-3-Hydroxybutanoate
- KEGG R01361 ((R)-3-hydroxybutanoate:NAD+ oxidoreductase): (R)-3-Hydroxybutanoate + NAD+ <=> Acetoacetate + NADH + H+
- MetaCyc 3-HYDROXYBUTYRATE-DEHYDROGENASE-RXN: (R)-3-hydroxybutanoate + NAD+ <=> acetoacetate + NADH + H+
- Rhea 20521: (R)-3-hydroxybutanoate + NAD(+) = acetoacetate + NADH + H(+)
- SABIO-RK 1565: NAD+ + (R)-3-Hydroxybutanoate = NADH + H+ + Acetoacetate
- ModelSEED rxn00992 ((R)-3-Hydroxybutanoate:NAD+ oxidoreductase; (R)-3-hydroxybutanoate:NAD+ oxidoreductase; 3-D-hydroxybutyrate dehydrogenase; 3-Hydroxybutanoate:NAD+ oxidoreductase; 3-hydroxybutyrate dehydrogenase; D-(-)-3-hydroxybutyrate dehydrogenase; D-3-hydroxybutyrate dehydrogenase; D-beta-hydroxybutyrate dehydrogenase; NAD-beta-hydroxybutyrate dehydrogenase; R01361; beta-hydroxybutyrate dehydrogenase; beta-hydroxybutyric acid dehydrogenase; beta-hydroxybutyric dehydrogenase; hydroxybutyrate oxidoreductase): NAD + (R)-3-Hydroxybutanoate = NADH + H+ + Acetoacetate
- ModelSEED rxn27539 (3-hydroxybutyrate dehydrogenase; (R)-3-Hydroxybutanoate:NAD+ oxidoreductase; (R)-3-hydroxybutanoate:NAD+ oxidoreductase; 3-D-hydroxybutyrate dehydrogenase; 3-HYDROXYBUTYRATE-DEHYDROGENASE-RXN.m; 3-Hydroxybutanoate:NAD+ oxidoreductase; D-(-)-3-hydroxybutyrate dehydrogenase; D-3-hydroxybutyrate dehydrogenase; D-beta-hydroxybutyrate dehydrogenase; NAD-beta-hydroxybutyrate dehydrogenase; beta-hydroxybutyrate dehydrogenase; beta-hydroxybutyric acid dehydrogenase; beta-hydroxybutyric dehydrogenase; hydroxybutyrate oxidoreductase): NAD + (R)-3-Hydroxybutanoate = NADH + H+ + Acetoacetate
- ModelSEED rxn34633 (3-Hydroxybutanoate:NAD+ oxidoreductase, glyoxysome; (R)-3-Hydroxybutanoate:NAD+ oxidoreductase; (R)-3-hydroxybutanoate:NAD+ oxidoreductase; 3-D-hydroxybutyrate dehydrogenase; 3-Hydroxybutanoate:NAD+ oxidoreductase; 3-hydroxybutyrate dehydrogenase; D-(-)-3-hydroxybutyrate dehydrogenase; D-3-hydroxybutyrate dehydrogenase; D-beta-hydroxybutyrate dehydrogenase; NAD-beta-hydroxybutyrate dehydrogenase; R_HBNOx; beta-hydroxybutyrate dehydrogenase; beta-hydroxybutyric acid dehydrogenase; beta-hydroxybutyric dehydrogenase; hydroxybutyrate oxidoreductase): NAD + (R)-3-Hydroxybutanoate = NADH + H+ + Acetoacetate
- VMH BDH: Nicotinamide adenine dinucleotide + (R)-3-hydroxybutyrate => h + Nicotinamide adenine dinucleotide - reduced + Acetoacetate
- VMH BDHm: Nicotinamide adenine dinucleotide + (R)-3-hydroxybutyrate => h + Nicotinamide adenine dinucleotide - reduced + Acetoacetate
